CYP4F2 (Homo sapiens): relations recorded in Recon X
The pairs below are inferred automatically from reactions and complexes. Any citations are for those, not for the pair itself.

CYP4F2 catalyses a step that follows the step catalysed by ACSL1 [PMID 8244977, 9784915, 9862787]; ACSL3 [PMID 8244977, 9784915, 9862787]; ACSL4 [PMID 8244977, 9784915, 9862787]; ACSL5 [PMID 8244977, 9784915, 9862787]; CYP4F22 [PMID 2549038, 2836406, 8244977, 9539102, 9799565, 9862787 and 4 more]; CYP4F3 [PMID 2549038, 2836406, 8244977, 9539102, 9799565, 9862787 and 4 more]; EPHX1 [PMID 2377602, 3942774, 9837935, 10224163]; MGST1 [PMID 2377602, 8244977, 9755286, 9799565, 9837935, 9862787 and 2 more]; MGST2 [PMID 2377602, 8244977, 9755286, 9799565, 9837935, 9862787 and 2 more]; MGST3 [PMID 2377602, 8244977, 9755286, 9799565, 9837935, 9862787 and 2 more]; PGAP1 [PMID 4703570, 9827430, 14734546, 15060085]; SGPL1 [PMID 4703570, 9827430, 11018465, 14570870, 15060085]; SLC27A2 [PMID 8244977, 9784915, 9862787].
CYP4F2 catalyses a step that precedes the step catalysed by CYP4F22 [PMID 2549038, 2836406, 8244977, 9539102, 9799565, 9862787 and 4 more]; CYP4F3 [PMID 2549038, 2836406, 8244977, 9539102, 9799565, 9862787 and 4 more].
CYP4F2 controls consumption of (5Z,9E,14Z)-(8xi,11R,12S)-11,12-epoxy-8-hydroxyicosa-5,9,14-trienoate [PMID 2377602, 9837935, 10224163]; (R,R,R)-alpha-tocopherol [PMID 11997390, 17284776]; 10,11-dihydro-20,20-dihydroxyleukotriene B4 [PMID 8244977, 9862787]; 12-dehydro-leukotriene B4(1-) [PMID 9799565, 9862787, 11368003]; 12-oxo-20-dihydroxy-leukotriene B4 [PMID 9799565, 9862787, 11368003]; 13-hydroxy-alpha-tocopherol [PMID 11997390]; 20,20-dihydroxyleukotriene B4 [PMID 9799565, 9862787, 11368003]; 5(S)-HETE [PMID 1326548, 7929234]; alpha-tocotrienol [PMID 10191290, 11997390, 12368403]; behenate [PMID 15716582, 19783438]; hexadecanoic acid [PMID 4703570, 9827430, 15060085]; leukotriene B4(1-) [PMID 2377602, 8026587, 8486631, 9837935, 10224163, 15145985 and 1 more]; leukotriene B5 [PMID 8847485].
CYP4F2 controls production of 10,11-dihydro-20,20-dihydroxyleukotriene B4 [PMID 8244977, 9862787]; 12,20-DiHETE [PMID 3040745]; 12-Oxo-20-trihydroxy-leukotriene B4 [PMID 9799565, 9862787, 11368003]; 12-oxo-20-dihydroxy-leukotriene B4 [PMID 9799565, 9862787, 11368003]; 13-hydroxy-alpha-tocopherol [PMID 11997390, 17284776]; 20,20-dihydroxyleukotriene B4 [PMID 9799565, 9862787, 11368003].
CYP4F2 is in a complex with CYP4F3.